Possible Homo sapiens genes, matched automatically to the figure's text: MAPK14, MAPK13, MAPK10, MAPK1, MAPK12, MAPK9, MAP2K3, MAPK3, MAPK11, MAP2K6, MAPK8

Caption: Proposed p38 MAPK signaling pathway involved in cAMP-induced MRP2 translocation in hepatic cells. cAMP acting via MKK3 activates p38α MAPK, which in turn induces Mrp2 translocation. Probes used to activate (arrows) and inhibit (error bars) kinases are also shown. Note that MKK6 preferentially activates p38β MAPK.
Paper: Cyclic AMP stimulates Mrp2 translocation by activating p38α MAPK in hepatic cells. Christopher M. Schonhoff, et al. Am J Physiol Gastrointest Liver Physiol. 2010 May;298(5):G667-G674. PMC2867428, F10
Pathway figure: Proposed p38 MAPK signaling pathway involved in cAMP-induced MRP2 translocation in hepatic cells
